MNXR164147: reaction in the MetaNetX namespace

Reaction: a double stranded DNA with a RecA protein loaded 3' overhang + ADP + phosphate = a Chi-site containing double stranded DNA with a blunt end + a RecA DNA recombination and repair protein + ATP + H2O
Not balanced or not checked.

The same reaction in each source database:
- MetaCyc RXN-19004: a Chi-site containing double stranded DNA with a blunt end + ATP + H2O + a RecA DNA recombination and repair protein => a double stranded DNA with a RecA protein loaded 3' overhang + ADP + phosphate + H+
